MNXR184490: reaction in the MetaNetX namespace

Reaction: 6alpha-hydroxyteasterone (MNXM147864) + Reduced flavin (MNXM728242) + O2 (MNXM735438) = Flavin (MNXM729101) + teasterone (MNXM740746) + 2 H2O (WATER)
Not balanced or not checked.
Compounds:
- 6alpha-hydroxyteasterone (MNXM147864; chebi:188499), C28H50O4, charge 0, SMILES CC(C)[C@H](C)[C@@H](O)[C@H](O)[C@@H](C)[C@H]1CC[C@H]2[C@@H]3C[C@H](O)[C@H]4C[C@@H](O)CC[C@]4(C)[C@H]3CC[C@]12C
- Reduced flavin (MNXM728242; seedM:cpd21035), C12H11N4O2*, charge 0, SMILES [*]N1C2=CC(C)=C(C)C=C2NC2C(=O)NC(=O)N=C21
- O2 (MNXM735438; chebi:15379), O2, charge 0, SMILES O=O
- Flavin (MNXM729101; seedM:cpd11630), C12H9N4O2*, charge 0, SMILES [*]N1C2=CC(C)=C(C)C=C2N=C2C(=O)NC(=O)N=C21
- teasterone (MNXM740746; chebi:26863), C28H48O4, charge 0, SMILES CC(C)[C@H](C)[C@@H](O)[C@H](O)[C@@H](C)[C@H]1CC[C@H]2[C@@H]3CC(=O)[C@H]4C[C@@H](O)CC[C@]4(C)[C@H]3CC[C@]12C
- H2O (WATER; mnx:WATER), H2O, charge 0, SMILES [H]O[H]

The same reaction in each source database:
- ModelSEED rxn42217: O2 + Reduced flavin + 6-hydroxyteasterone = 2 H2O + H+ + Flavin + Teasterone
